Candidate Homo sapiens genes, from OCR of the figure and alias matching: TGFA, EGFR, CBL

Caption: A proposed mechanism of TGF-α/EGFR/ras-MAPK activation loop in HNSCC. TGF-α binding to EGFR leads to dimerization and phosphorylation on lipid rafts. Phosphorylation of Y1068 and Y1086 is required for Grab2 binding and consequent ras activation. Activated EGFR dimmer is internalized via clathrin-coated pit. Cbl and CIN85 (overexpressed in 40% of HNSCC samples) are recruited at pY1045 and facilitate EGFR internalization. Phosphorylation of S1046/1047 is also necessary for EGFR internalization, albeit the precise role remains elusive. Recent evidence suggests that TGF-α-bound EGFRs signal in the cytosol, activating ras-MAPK cascade. Ras-enriched small cytosolic nanoparticles, “rasosomes,” might contribute to this signaling. Internalized TGF-α-bound EGFRs are sorted to early endosome. TGF-α dissociates from EGFR in the acidic environment of endosome. Free EGFR is recycled back via fast recycling back pathway to plasma membrane and is activated by TGF-α in a autocrine manner, resulting in constitutive activation of TGF-α/EGFR/ras-MAPK.
Paper: Chemoprevention of Head and Neck Cancer by Green Tea Extract: EGCG—The Role of EGFR Signaling and “Lipid Raft”. Muneyuki Masuda, et al. J Oncol. 2011;2011:540148. PMC3022184, Figure 2
Pathway figure: A proposed mechanism of TGFA/EGFR/ras-MAPK activation loop in HNSCC
